Reaction: (9Z)-octadecenoate + O2 + 2 NADPH = (9S,10R)-epoxy-octadecanoate + 2 NADP(+) + H2O
Not balanced or not checked.

The same reaction in each source database:
- ModelSEED: 2 NADPH + O2 + Oleate = H2O + 2 NADP + cis-9,10-Epoxystearic acid

Names: RXN-12143.c; RXN-12143.v

Source identifiers: ModelSEED rxn22463, ModelSEED rxn22464
MetaNetX MNXR176284
